Subunit: SCAMP3
Organism: Homo sapiens

Complexes listed under this subunit:
- SCAMP1-SCAMP2-SCAMP3 complex: SCAMP3, SCAMP1, SCAMP2 [CORUM, Compleat; PMID 9224770]